Causal activity model. Organism: Mus musculus.

1. activity of Fkrp [PMID 26574668]
   is causally upstream of or within neuromuscular process [PMID 26574668]
2. activity of Fkrp [PMID 26574668]
   is causally upstream of or within step 3 (glycoprotein biosynthetic process) [PMID 26574668]
3. glycoprotein biosynthetic process
4. activity of Fkrp [PMID 26574668]
   is causally upstream of or within connective tissue replacement [PMID 26574668]
5. activity of Fkrp [PMID 26574668]
   is causally upstream of or within skeletal muscle tissue regeneration [PMID 26574668]

Gene products: Fkrp

Model: Fkrp mouse PMID:26574668